Kinetic measurements of one enzymatic reaction
Cupriavidus necator: (R,R)-butanediol dehydrogenase (EC 1.1.1.4).
  - forward direction; rate law Michaelis-Menten; pH 5.8, 30 °C; concentration(unknown compound) 7e-05 to 0.0002 mg/ml, Km(NADH) 1.2e-05 M
  - forward direction; rate law Michaelis-Menten; pH 5.8, 30 °C; concentration(unknown compound) 7e-05 to 0.0002 mg/ml, Km(Acetoin) 0.00093 M
  - forward direction; rate law Uncompetitive inhibition; pH 5.8, 30 °C; concentration(Acetoin) 0.003 M, concentration(2-Mercaptoethanol) 3.5e-06 to 0.0005 M, concentration(NADH) 6e-06 to 8e-05 M, Ki(2-Mercaptoethanol) 8.2e-05 M, concentration(unknown compound) 7e-05 to 0.0002 mg/ml
  - forward direction; rate law Uncompetitive inhibition; pH 5.8, 30 °C; concentration(Acetoin) 0.0001 to 0.003 M, concentration(unknown compound) 7e-05 to 0.0002 mg/ml, Ki(2-Mercaptoethanol) 7.2e-05 M, concentration(2-Mercaptoethanol) 3.5e-06 to 0.0005 M, concentration(NADH) 8e-05 M
  - reverse direction; rate law Uncompetitive inhibition; pH 9.2, 30 °C; concentration(2-Mercaptoethanol) 3.5e-06 to 0.0005 M, concentration(NAD+) 1.8e-05 to 0.00018 M, concentration(unknown compound) 7e-05 to 0.0002 mg/ml, Ki(2-Mercaptoethanol) 5.2e-06 M, concentration(2,3-Butanediol) 0.04 M
  - reverse direction; rate law Mixed noncompetitive inhibition; pH 9.2, 30 °C; Ki(2-Mercaptoethanol) 5.5e-06 M, concentration(2,3-Butanediol) 0.004 to 0.04 M, concentration(NAD+) 0.0003 M, concentration(2-Mercaptoethanol) 3.5e-06 to 0.0005 M, concentration(unknown compound) 7e-05 to 0.0002 mg/ml, Ki(2-Mercaptoethanol) 3.5e-06 M
  - forward direction; rate law Uncompetitive product inhibition; pH 5.8, 30 °C; concentration(NAD+) 0 to 0.001 M, Ki(NAD+) 0.00035 M, concentration(NADH) 3e-05 M, concentration(Acetoin) 0 to 0.0005 M, concentration(unknown compound) 0.0001 mg/ml
  - forward direction; rate law Competitive product inhibition; pH 5.8, 30 °C; Ki(NAD+) 0.0001 M, concentration(NADH) 0 to 3e-05 M, concentration(Acetoin) 0.0005 M, concentration(NAD+) 0 to 0.001 M, concentration(unknown compound) 0.0001 mg/ml
Saccharomyces cerevisiae: (R,R)-butanediol dehydrogenase (EC 1.1.1.4).
  - forward direction; recombinant; pH 7, 25 °C; concentration(NADH) 0.0002 M, Km(Acetoin) 0.0045 ± 0.0005 M, kcat/Km(Acetoin) 3.617e+05 ± 4.333e+04 M^-1 s^-1, kcat 1633 ± 66.67 s^-1
  - forward direction; recombinant; pH 7, 25 °C; concentration(Acetoin) 0.05 M, Km(NADH) 5.5e-05 ± 5e-06 M

Reaction: NADH + H+ + Acetoin <-> NAD+ + 2,3-Butanediol (SABIO-RK)